NBN: pathway-derived functional interactions
Reactome functional interaction network. Organism: Homo sapiens.

NBN acts on [activation, same complex, shared input] DCLRE1C, H2AX.
NBN acts on [activation] FANCD2, SMC1A, SMC3, TRIM28, XRCC4.
NBN acts on [catalysis, shared input] RPS27A, SUMO1, SUMO2, UBA52, UBB, UBC, UBE2I.
NBN acts on [catalysis] EYA1, EYA2, SPO11, TP53.
NBN acts on and is acted on by [activation, catalysis, same complex, shared input] CHEK2.
NBN acts on and is acted on by [catalysis] EYA3.
NBN is acted on by [activation, same complex, shared input] ATM, ATR, ATRIP, HUS1, RAD1, RAD17, RAD9A, RFC2, RFC3, RFC4, RFC5, RPA1, RPA2, TOPBP1, UBE2N.
NBN is acted on by [activation] CDK4.
NBN is acted on by [catalysis, same complex, shared input] BLM, RMI1, RMI2, TOP3A.
NBN is acted on by [catalysis] EME1, ERCC1, ERCC4, GEN1, MUS81, PPP5C, RNF4, RTEL1, SLX1A, SLX4, SPIDR.
NBN is acted on by [expression control] CTCF, RAD21.
NBN is functionally linked, without direction, to [same complex, same reaction, shared input] FIGNL1, FIRRM.
NBN is functionally linked, without direction, to [same complex, shared input] ABRAXAS1, APBB1, BABAM1, BABAM2, BARD1, BRCA1, BRCC3, BRIP1, CDK2, CHEK1, CLSPN, DNA2, EXO1, FEN1, H3-4, H4C1, HERC2, KAT5, KDM4A, KDM4B, KPNA2, LIG3, MAPK8, MDC1, MRE11, NSD2, PALB2, PARP1, PAXIP1, PIAS4, POLQ, RAD50, RAD51, RAD51AP1, RAD51B, RAD51C, RAD51D, RAD9B, RBBP8, RHNO1, RIF1, RNF168, RNF8, RPA3, SEM1, TERF2, TERF2IP, TIMELESS, TIPIN, TP53BP1, UBE2V2, UIMC1, WRN, XRCC1, XRCC2, XRCC3.
NBN is functionally linked, without direction, to [same reaction] TREX2.
NBN is functionally linked, without direction, to [shared input] CTBP1, XRCC5, XRCC6.
NBN is inhibited by (-) [inhibition, same complex, shared input] BRCA2, RAD52.